Left side:
- maleate [maleate(2−)] (inside): CHEBI:30780; formula C4H2O4, charge -2; SMILES O=C([O-])/C=C\C(=O)[O-]
- 2-oxoglutarate [2-oxoglutarate(2−)] (outside): CHEBI:16810; formula C5H4O5, charge -2; SMILES O=C([O-])CCC(=O)C(=O)[O-]
Right side:
- maleate [maleate(2−)] (outside): CHEBI:30780; formula C4H2O4, charge -2; SMILES O=C([O-])/C=C\C(=O)[O-]
- 2-oxoglutarate [2-oxoglutarate(2−)] (inside): CHEBI:16810; formula C5H4O5, charge -2; SMILES O=C([O-])CCC(=O)C(=O)[O-]
Reaction SMILES (left to right): O=C([O-])/C=C\C(=O)[O-].O=C([O-])CCC(=O)C(=O)[O-]>>O=C([O-])/C=C\C(=O)[O-].O=C([O-])CCC(=O)C(=O)[O-]
Status: approved, transport across a membrane, chemically balanced.

Enzymes curated in Swiss-Prot (6 proteins, 6 organisms):
- Bos taurus (Bovine): SLC25A11, Mitochondrial 2-oxoglutarate/malate carrier protein (P22292; experimental; PMID:8363582)
- Sus scrofa (Pig): SLC25A11, Mitochondrial 2-oxoglutarate/malate carrier protein (F1RFX9; experimental; PMID:4063354)
- Caenorhabditis elegans: misc-1, Mitochondrial 2-oxoglutarate/malate carrier protein (P90992; by similarity)
- Homo sapiens (Human): SLC25A11, Mitochondrial 2-oxoglutarate/malate carrier protein (Q02978; by similarity)
- Mus musculus (Mouse): Slc25a11, Mitochondrial 2-oxoglutarate/malate carrier protein (Q9CR62; by similarity)
- Rattus norvegicus (Rat): Slc25a11, Mitochondrial 2-oxoglutarate/malate carrier protein (P97700; curator inference; PMID:3355813)

Literature: PMID:8363582, PMID:4063354

These participants make up RHEA:71599: maleate(in) + 2-oxoglutarate(out) = maleate(out) + 2-oxoglutarate(in)
